Organism: Homo sapiens
Source: CORUM
Cell line: HeLa cells
Purification: coimmunoprecipitation
Reference: PMID 17041588

Subunits (3):
- CUL4B (cullin 4B): Cullin-4B
- DDB1 (damage specific DNA binding protein 1): DNA damage-binding protein 1
- TLE2 (TLE family member 2, transcriptional corepressor): Transducin-like enhancer protein 2

Complex: CUL4B-DDB1-TLE2 complex
Functions: proteasomal protein catabolic process
